DUMP biosynthesis in Chlorobium phaeobacteroides (strain DSM 266 / SMG 266 / 2430)

Class: Pyrimidine metabolism

Sub-pathway: dUMP from dCTP (dUTP route)
Step 2 of 2: Deoxyuridine 5'-triphosphate nucleotidohydrolase, gene dut (Cpha266_0825), UniProt A1BEP9, EC 3.6.1.23
  dUTP + H2O = dUMP + diphosphate + H(+) [RHEA:10248]
  Cofactors: Mg(2+)
  Evidence for the pathway: by sequence model
